Aminorex
Rattus norvegicus, Comparative Toxicogenomics Database, MeSH D000635

Interactions in context:
- Aminorex inhibits the reaction [SLC6A2 protein results in increased uptake of 1-Methyl-4-phenylpyridinium] (PMID 24841869)
- Aminorex inhibits the reaction [SLC6A3 protein results in increased uptake of 1-Methyl-4-phenylpyridinium] (PMID 24841869)
- Aminorex inhibits the reaction [SLC6A4 protein results in increased uptake of Serotonin] (PMID 24841869)
